MNXR189355: NADH:acceptor oxidoreductase

Reaction: NADH (MNXM10) + A (MNXM35) = AH2 (MNXM1102421) + NAD(+) (MNXM8)
Not balanced or not checked.
EC numbers: 1.6.99.3 (Deleted entry); 1.6.99.5 (Transferred entry: 1.6.5.11)

The same reaction in each source database:
- ModelSEED rxn05796 (NADH:acceptor oxidoreductase; R00281; R_NADH_acceptor_oxidoreductase): NADH + H+ + A = NAD + AH2
- ModelSEED rxn31393 (R_NADH_acceptor_oxidoreductase; NADH:acceptor oxidoreductase; R_R00281_p): NADH + H+ + A = NAD + AH2
